cfi (ZFIN:ZDB-GENE-110922-7)
GO-CAM causal activity model. Organism: Danio rerio.

Annotated activities:
- cfi acts causally upstream of or within retinal blood vessel morphogenesis [mutant phenotype: PMID 23685748]